# putative tricarboxylic transport membrane protein
KEGG ortholog K07794
Symbol: tctB

## Pathways
* Two-component system (map02020)

## Functional classification
* KEGG Orthology (KO) > Brite Hierarchies > Protein families: signaling and cellular processes > Transporters
* Transporters > Other transporters > Electrochemical potential-driven transporters

## Genes in model organisms
* Pseudomonas aeruginosa PAO1: PA0753, PA2208

## Cross-references
* TC: 2.A.80.1
